A compound

Properties:
* Formula: H2S
* Exact mass: 33.9877
* Mol weight: 34.08

Reactions:
* L-Cysteine + H2O <=> this compound + Pyruvate + Ammonia (R00782, EC 4.4.1.1, 4.4.1.13)
* this compound + 3 NADP+ + 3 H2O <=> Sulfite + 3 NADPH + 3 H+ (R00858, EC 1.8.1.2)
* this compound + 6 Oxidized ferredoxin + 3 H2O <=> Sulfite + 6 Reduced ferredoxin + 6 H+ (R00859, EC 1.8.7.1)
* L-Serine + this compound <=> L-Cysteine + H2O (R00891, EC 4.2.1.22)
* O-Acetyl-L-serine + this compound <=> L-Cysteine + Acetate (R00897, EC 2.5.1.47, 2.5.1.65)
* L-Cysteine + Sulfite <=> this compound + L-Cysteate (R00901, EC 4.4.1.10)
* L-Homocysteine + H2O <=> this compound + Ammonia + 2-Oxobutanoate (R01283, EC 4.4.1.2)
* O-Acetyl-L-homoserine + this compound <=> L-Homocysteine + Acetate (R01287, EC 2.5.1.49)
* O-Succinyl-L-homoserine + this compound <=> L-Homocysteine + Succinate (R01288, EC 2.5.1.48, 2.5.1.-)
* Acetyl-CoA + this compound <=> CoA + Thioacetate (R01850, EC 2.3.1.10)
* Methanethiol + Oxygen + H2O <=> this compound + Formaldehyde + Hydrogen peroxide (R01851, EC 1.8.3.4)
* D-Cysteine + H2O <=> this compound + Ammonia + Pyruvate (R01874, EC 4.4.1.15)
* Thiosulfate + 2 Glutathione + H+ <=> Sulfite + Glutathione disulfide + this compound (R01875, EC 2.8.1.3)
* Cysteine + Cyanide ion <=> this compound + 3-Cyano-L-alanine (R02846, EC 4.4.1.9)
* Mercaptopyruvate + Thioredoxin <=> this compound + Pyruvate + Thioredoxin disulfide (R03105, EC 2.8.1.2)
* L-Cysteine + Hydrogen cyanide <=> this compound + 3-Cyano-L-alanine (R03524, EC 4.4.1.9)
* Sulfur + Reduced acceptor <=> this compound + Acceptor (R03533)
* Thiosulfate + Dithioerythritol + H+ <=> Sulfite + this compound + 4,5-cis-Dihydroxy-1,2-dithiacyclohexane (R05072, EC 2.8.1.5)
* Diethylthiophosphoric acid + H2O <=> Diethylphosphoric acid + this compound (R05486)
* O-Phospho-L-serine + this compound <=> L-Cysteine + Orthophosphate (R07274, EC 2.5.1.47, 2.5.1.65)
* 4 Sulfur + 4 H2O + Oxygen <=> 2 this compound + 2 Sulfite (R07365, EC 1.13.11.55)
* [Protein]-N6-(octanoyl)-L-lysine + [Fe-S] cluster scaffold protein carrying a [4Fe-4S]2+ cluster + 2 S-Adenosyl-L-methionine + 2 Reduced [2Fe-2S] ferredoxin + 8 H+ <=> [Protein]-N6-[(R)-dihydrolipoyl]-L-lysine + [Fe-S] cluster scaffold protein + 2 this compound + 4 Fe2+ + 2 L-Methionine + 2 5'-Deoxyadenosine + 2 Oxidized [2Fe-2S] ferredoxin (R07767, EC 2.8.1.8)
* O-Phosphoseryl-tRNA(Cys) + this compound <=> L-Cysteinyl-tRNA(Cys) + Orthophosphate (R08577, EC 2.5.1.73)
* L-Homocysteine <=> this compound + 2-Aminobut-2-enoate (R08633, EC 4.4.1.2)
* this compound + 2 Ferricytochrome c <=> Sulfur + 2 Ferrocytochrome c + 2 H+ (R09499, EC 1.8.2.3)
* Methanethiol + Coenzyme M <=> 2-(Methylthio)ethanesulfonate + this compound (R09997, EC 2.1.1.251)
* Methanethiol + Co(I) corrinoid protein <=> this compound + Methyl-Co(III) corrinoid protein (R10001, EC 2.1.1.251)
* Sulfite + 3 NADH + 3 H+ <=> this compound + 3 NAD+ + 3 H2O (R10146)
* Thiosulfate + Menaquinol <=> Sulfite + this compound + Menaquinone (R10149, EC 1.8.5.5)
* n Hydrogen sulfide + n Quinone <=> Polysulfide + n Hydroquinone (R10152, EC 1.8.5.4)
* Hydrogen + Polysulfide(n) <=> this compound + Polysulfide(n-1) (R10390, EC 1.12.98.4)
* this compound + NAD+ <=> Sulfur + NADH + H+ (R10419, EC 1.8.1.18)
* this compound + NADP+ <=> Sulfur + NADPH + H+ (R10438, EC 1.8.1.18)
* this compound + Polysulfide(n) + NADP+ <=> Polysulfide(n+1) + NADPH + H+ (R10512, EC 1.8.1.19)
* Carbon disulfide + H2O <=> Carbonyl sulfide + this compound (R10534, EC 3.13.1.5)
* Carbonyl sulfide + H2O <=> CO2 + this compound (R10535, EC 3.13.1.5, 3.13.1.7)
* Carbon disulfide + 2 H2O <=> CO2 + 2 this compound (R10538, EC 3.13.1.5)
* this compound + 3 Coenzyme F420 + 3 H2O <=> Sulfite + 3 Reduced coenzyme F420 (R10803, EC 1.8.98.3)
* Sulfite + this compound + Quinone <=> Thiosulfate + Hydroquinone (R11488, EC 1.8.5.5)
* Sulfite + this compound + 2 Ferricytochrome c3 <=> Thiosulfate + 2 Ferrocytochrome c3 (R11606, EC 1.8.2.5)
* [Sulfatase]-L-cysteine + Oxygen + 2 Thiol <=> [Sulfatase]-3-oxo-L-alanine + this compound + Oxidized thiol-containing reductant + H2O (R11878, EC 1.8.3.7)
* this compound + Glutathione + Quinone <=> S-Sulfanylglutathione + Hydroquinone (R11929, EC 1.8.5.8)
* NAD+ + Glycine + this compound <=> Nicotinamide + ADP-5-ethyl-4-methylthiazole-2-carboxylate + 3 H2O (R12026, EC 2.4.2.59)
* [Lipoyl-carrier protein E2]-N6-octanoyl-L-lysine + [Fe-S] cluster scaffold protein carrying a [4Fe-4S]2+ cluster + 2 S-Adenosyl-L-methionine + 2 Reduced [2Fe-2S] ferredoxin + 8 H+ <=> Enzyme N6-(dihydrolipoyl)lysine + [Fe-S] cluster scaffold protein + 2 this compound + 4 Fe2+ + 2 L-Methionine + 2 5'-Deoxyadenosine + 2 Oxidized [2Fe-2S] ferredoxin (R12423, EC 2.8.1.8)
* [Glycine cleavage system H]-N6-octanoyl-L-lysine + [Fe-S] cluster scaffold protein carrying a [4Fe-4S]2+ cluster + 2 S-Adenosyl-L-methionine + 2 Reduced [2Fe-2S] ferredoxin + 8 H+ <=> Dihydrolipoylprotein + [Fe-S] cluster scaffold protein + 2 this compound + 4 Fe2+ + 2 L-Methionine + 2 5'-Deoxyadenosine + 2 Oxidized [2Fe-2S] ferredoxin (R12424, EC 2.8.1.8)
* this compound + L-Aspartate 4-semialdehyde + 2 Reduced ferredoxin + 2 H+ <=> L-Homocysteine + H2O + 2 Oxidized ferredoxin (R12505, EC 2.8.1.16)
* [Protein]-S-sulfanyl-L-cysteine + Thioredoxin <=> this compound + [Protein]-L-cysteine + Thioredoxin disulfide (R12690, EC 2.8.1.2)
* this compound + Protein dithiol + 2 p-Benzoquinone <=> Protein-trisulfide + 2 Hydroquinone (R13227, EC 1.8.5.10)

Pathways:
* Cysteine and methionine metabolism (map00270)
* Sulfur metabolism (map00920)
* Metabolic pathways (map01100)
* Microbial metabolism in diverse environments (map01120)
* Carbon metabolism (map01200)
* Sulfur cycle (map01320)

Modules:
* Cysteine biosynthesis, serine => cysteine (M00021)
* Assimilatory sulfate reduction, sulfate => this compound (M00176)
* Dissimilatory sulfate reduction, sulfate => this compound (M00596)
* Sulfide oxidation, sulfide => sulfur (M00985)
* Sulfur reduction, sulfur => this compound (M00986)
* Assimilatory sulfate reduction, plants, sulfate => this compound (M00987)

This compound is Hydrogen sulfide.
KEGG compound C00283
Also called: Hydrogen-sulfide; H2S; Sulfide

Comment:
* The name "Sulfide" also means Thioether.

Cross-references:
* CAS: 7783-06-4
* PubChem: 3578
* KNApSAcK: C00007266
* PDB-CCD: H2S[PDBj]
* NIKKAJI: J3.759A
